F-type H+-transporting ATPase subunit k
KEGG ortholog K02143
Symbol: ATPeFK, ATP19

[Pathways]
* Oxidative phosphorylation (map00190)
* Metabolic pathways (map01100)

[Modules]
* F-type ATPase, eukaryotes (M00158)

[Genes in model organisms]
* Saccharomyces cerevisiae (budding yeast): ATP19, MCO10
* Schizosaccharomyces pombe (fission yeast): atp19

[Cross-references]
* TC: 3.A.2.1
